ilicicolin C + NADPH + O2 + H(+) = ascochlorin + NADP(+) + 2 H2O
Rhea reaction RHEA:63100

Participants:
- ilicicolin C [ilicicolin C(1−)]: CHEBI:146156; formula C23H30ClO4, charge -1; SMILES C/C(=C\Cc1c([O-])c(Cl)c(C)c(C=O)c1O)CC[C@@]1(C)[C@H](C)CCC(=O)[C@@H]1C
- NADPH [NADPH(4−)]: CHEBI:57783; formula C21H26N7O17P3, charge -4; SMILES NC(=O)C1=CN([C@@H]2O[C@H](COP(=O)([O-])OP(=O)([O-])OC[C@H]3O[C@@H](n4cnc5c(N)ncnc54)[C@H](OP(=O)([O-])[O-])[C@@H]3O)[C@@H](O)[C@H]2O)C=CC1
- O2 [dioxygen]: CHEBI:15379; formula O2, charge 0; SMILES O=O
- H(+) [hydron]: CHEBI:15378; formula H, charge 1; SMILES [H+]
- ascochlorin [ascochlorin(1−)]: CHEBI:146157; formula C23H28ClO4, charge -1; SMILES CC(/C=C/[C@@]1(C)[C@H](C)CCC(=O)[C@@H]1C)=C\Cc1c([O-])c(Cl)c(C)c(C=O)c1O
- NADP(+) [NADP(3−)]: CHEBI:58349; formula C21H25N7O17P3, charge -3; SMILES NC(=O)c1ccc[n+]([C@@H]2O[C@H](COP(=O)([O-])OP(=O)([O-])OC[C@H]3O[C@@H](n4cnc5c(N)ncnc54)[C@H](OP(=O)([O-])[O-])[C@@H]3O)[C@@H](O)[C@H]2O)c1
- 2 x H2O [water]: CHEBI:15377; formula H2O, charge 0; SMILES O
Reaction SMILES (left to right): CC1=C(Cl)C([O-])=C(C/C=C(\C)CC[C@@]2(C)[C@H](C)CCC(=O)[C@@H]2C)C(O)=C1C=O.NC(=O)C1=CN([C@@H]2O[C@H](COP(=O)([O-])OP(=O)([O-])OC[C@H]3O[C@@H](N4C=NC5=C4N=CN=C5N)[C@H](OP(=O)([O-])[O-])[C@@H]3O)[C@@H](O)[C@H]2O)C=CC1.O=O.[H+]>>[H]C(=O)C1=C(O)C(C/C=C(C)/C=C/[C@@]2(C)[C@H](C)CCC(=O)[C@@H]2C)=C([O-])C(Cl)=C1C.NC(=O)C1=CC=C[N+]([C@@H]2O[C@H](COP(=O)([O-])OP(=O)([O-])OC[C@H]3O[C@@H](N4C=NC5=C4N=CN=C5N)[C@H](OP(=O)([O-])[O-])[C@@H]3O)[C@@H](O)[C@H]2O)=C1.[H]O[H].[H]O[H]
Status: approved, chemically balanced.

Enzymes curated in Swiss-Prot (1 proteins, 1 organisms):
- Acremonium egyptiacum (Oospora egyptiaca): ascG, Cytochrome P450 monooxygenase ascG (A0A455R4X0; physiological direction left-to-right; experimental; PMID:30952781)

Literature: PMID:30952781
